2-hydroxy-6-oxo-6-phenylhexa-2,4-dienoate reductase
Rhea reaction RHEA:24268

Enzyme classification: EC 1.3.1.40, 2-hydroxy-6-oxo-6-phenylhexa-2,4-dienoate reductase
Equation: 2,6-dioxo-6-phenylhexanoate + NADP(+) = 2-hydroxy-6-oxo-6-phenylhexa-2,4-dienoate + NADPH + H(+)
Participants:
- 2,6-dioxo-6-phenylhexanoate: CHEBI:57479; formula C12H11O4, charge -1; SMILES O=C([O-])C(=O)CCCC(=O)c1ccccc1
- NADP(+) [NADP(3−)]: CHEBI:58349; formula C21H25N7O17P3, charge -3; SMILES NC(=O)c1ccc[n+]([C@@H]2O[C@H](COP(=O)([O-])OP(=O)([O-])OC[C@H]3O[C@@H](n4cnc5c(N)ncnc54)[C@H](OP(=O)([O-])[O-])[C@@H]3O)[C@@H](O)[C@H]2O)c1
- 2-hydroxy-6-oxo-6-phenylhexa-2,4-dienoate: CHEBI:58284; formula C12H9O4, charge -1; SMILES O=C([O-])C(O)=CC=CC(=O)c1ccccc1
- NADPH [NADPH(4−)]: CHEBI:57783; formula C21H26N7O17P3, charge -4; SMILES NC(=O)C1=CN([C@@H]2O[C@H](COP(=O)([O-])OP(=O)([O-])OC[C@H]3O[C@@H](n4cnc5c(N)ncnc54)[C@H](OP(=O)([O-])[O-])[C@@H]3O)[C@@H](O)[C@H]2O)C=CC1
- H(+) [hydron]: CHEBI:15378; formula H, charge 1; SMILES [H+]
Reaction SMILES (left to right): O=C([O-])C(=O)CCCC(=O)C1=CC=CC=C1.NC(=O)C1=CC=C[N+]([C@@H]2O[C@H](COP(=O)([O-])OP(=O)([O-])OC[C@H]3O[C@@H](N4C=NC5=C4N=CN=C5N)[C@H](OP(=O)([O-])[O-])[C@@H]3O)[C@@H](O)[C@H]2O)=C1>>[H]C(=CC(=O)C1=CC=CC=C1)C=C(O)C(=O)[O-].NC(=O)C1=CN([C@@H]2O[C@H](COP(=O)([O-])OP(=O)([O-])OC[C@H]3O[C@@H](N4C=NC5=C4N=CN=C5N)[C@H](OP(=O)([O-])[O-])[C@@H]3O)[C@@H](O)[C@H]2O)C=CC1.[H+]
Status: approved, chemically balanced.
Gene Ontology function: GO:0047118 2-hydroxy-6-oxo-6-phenylhexa-2,4-dienoate reductase activity
Cross-references: MetaCyc 1.3.1.40-RXN; KEGG R03463
Comment: Published in: Omori, T., Ishigooka, H. and Minoda, Y. Purification and some properties of 2-hydroxy-6-oxo-6-phenylhexa-2,4-dienoic acid(HOPDA) reducing enzyme from Pseudomonas cruciviae S93B1 involved in the degradation of biphenyl. Agric. Biol. Chem. 50 (1986) 1513–1518.
